3-beta-(2-(diethylamino)ethoxy)androst-5-en-17-one
Mus musculus, Comparative Toxicogenomics Database, MeSH C006261

3-beta-(2-(diethylamino)ethoxy)androst-5-en-17-one results in decreased degradation of protein:
- Gpc1 (PMID 21642435)

Interactions in context:
- 3-beta-(2-(diethylamino)ethoxy)androst-5-en-17-one inhibits the reaction [[Lipopolysaccharides results in increased susceptibility to Silicon Dioxide] which results in increased secretion of IL1B protein] (PMID 36860548)

Effects on cell and tissue processes:
- 3-beta-(2-(diethylamino)ethoxy)androst-5-en-17-one inhibits the reaction [[Lipopolysaccharides results in increased susceptibility to Silicon Dioxide] which results in increased cell death], in Bone Marrow, Macrophages, Cells, Cultured (PMID 36860548)
- 1,2-dioleoyl-sn-glycero-3-phosphoglycerol inhibits the reaction [[3-beta-(2-(diethylamino)ethoxy)androst-5-en-17-one results in decreased cholesterol efflux] which results in increased abundance of Cholesterol], in Bone Marrow, Macrophages, Cells, Cultured, Lysosomes (PMID 36860548)
- 3-beta-(2-(diethylamino)ethoxy)androst-5-en-17-one results in decreased cholesterol efflux, in Bone Marrow, Macrophages, Cells, Cultured, Lysosomes (PMID 36860548)
- [3-beta-(2-(diethylamino)ethoxy)androst-5-en-17-one results in decreased cholesterol efflux] which results in increased abundance of Cholesterol, in Bone Marrow, Macrophages, Cells, Cultured, Lysosomes (PMID 36860548)
